Hivep3 (MGI:MGI:106589)
GO-CAM causal activity model. Organism: Mus musculus.

Annotated activities:
- Hivep3 has DNA binding [direct assay: PMID 12001065]
- Hivep3 acts causally upstream of or within positive regulation of DNA-templated transcription [sequence orthology: PMID 15790681]
- Hivep3 acts causally upstream of or within skeletal muscle cell differentiation [mutant phenotype: PMID 22147266]
Other statements:
- Hivep3 (located in nucleus) [direct assay: PMID 12001065]